Ortholog: kelch domain-containing protein 10
KEGG ortholog K25809
Symbol: KLHDC10

Functional classification:
- KEGG Orthology (KO) > Brite Hierarchies > Protein families: genetic information processing > Ubiquitin system
- Ubiquitin system > Ubiquitin ligases (E3) > Multi subunit type E3 > Cul2 complex > Target recognizing subunit

Genes in model organisms:
- Homo sapiens (human): KLHDC10
- Mus musculus (house mouse): Klhdc10
- Drosophila melanogaster (fruit fly): slim
- Rattus norvegicus (rat): Klhdc10
- Danio rerio (zebrafish): klhdc10

Cross-references:
- GO: 1990756

References:
- Sekine Y et al. The Kelch repeat protein KLHDC10 regulates oxidative stress-induced ASK1 activation by suppressing PP5. Mol Cell 48:692-704 (2012) PMID:23102700
